# 2-Oxobutanoate + Thiamin diphosphate <=> 2-(alpha-Hydroxypropyl)thiamine diphosphate + CO2
KEGG reaction R10996

## Equation
2-Oxobutanoate + Thiamin diphosphate <=> 2-(alpha-Hydroxypropyl)thiamine diphosphate + CO2

## Compounds
CO2 (C00011, CO2)
Thiamin diphosphate (C00068, C12H19N4O7P2S)
2-Oxobutanoate (C00109, C4H6O3)
2-(alpha-Hydroxypropyl)thiamine diphosphate (C21017, C15H25N4O8P2S)

## Substrate-product pairs
Thiamin diphosphate / 2-(alpha-Hydroxypropyl)thiamine diphosphate (RC00027)
2-Oxobutanoate / 2-(alpha-Hydroxypropyl)thiamine diphosphate (RC02743)

## Pathways
Propanoate metabolism (map00640)
Metabolic pathways (map01100)

## Enzymes
3-methyl-2-oxobutanoate dehydrogenase (2-methylpropanoyl-transferring) (EC 1.2.4.4)

## Orthologs
2-oxoisovalerate dehydrogenase E1 component subunit alpha (BCKDHA, bkdA1, K00166): human BCKDHA; Arabidopsis AT1G21400, AT5G09300, AT5G34780
2-oxoisovalerate dehydrogenase E1 component subunit beta (BCKDHB, bkdA2, K00167): human BCKDHB; Arabidopsis BCDH_BETA1, DIN4
2-oxoisovalerate dehydrogenase E1 component (bkdA, K11381)

## Comment
Oxo-acid dehydrogenase complexes, subsequently R10997
